Proper ciliary assembly is critical for restricting Hedgehog signaling during early eye development in mice - PMID:28778798 - KRC
GO-CAM causal activity model. Organism: Mus musculus.

Activities in causal order:
1. activity of Ift122 [mutant phenotype: PMID 28778798]
   is causally upstream of or within step 2 (cilium assembly) [mutant phenotype: PMID 28778798]

2. cilium assembly
   occurs in: eye epithelium (part of optic vesicle) [PMID 28778798]
   is causally upstream of, positive effect (+) step 3 (negative regulation of smoothened signaling pathway) [mutant phenotype: PMID 28778798]

3. negative regulation of smoothened signaling pathway
   occurs in: eye epithelium (part of optic vesicle) [PMID 28778798]
   part of: embryonic camera-type eye morphogenesis [PMID 28778798]

4. activity of Ift172 [mutant phenotype: PMID 28778798]
   is causally upstream of or within step 5 (cilium assembly) [mutant phenotype: PMID 28778798]

5. cilium assembly
   occurs in: eye epithelium (part of optic vesicle) [PMID 28778798]
   is causally upstream of, positive effect (+) step 6 (negative regulation of smoothened signaling pathway) [mutant phenotype: PMID 28778798]

6. negative regulation of smoothened signaling pathway
   occurs in: eye epithelium (part of optic vesicle) [PMID 28778798]
   part of: embryonic camera-type eye morphogenesis [PMID 28778798]

7. activity of Ift122 [genetic interaction: PMID 28778798]
   is causally upstream of or within step 8 (negative regulation of smoothened signaling pathway) [genetic interaction: PMID 28778798]

8. negative regulation of smoothened signaling pathway
   occurs in: eye epithelium [PMID 28778798]; optic vesicle [PMID 28778798]

9. activity of Gli2 [genetic interaction: PMID 28778798]
   is causally upstream of or within step 10 (negative regulation of smoothened signaling pathway) [genetic interaction: PMID 28778798]

10. negative regulation of smoothened signaling pathway
   occurs in: eye epithelium [PMID 28778798]; optic vesicle [PMID 28778798]

Gene products: Gli2, Ift122, Ift172